Regulon: Dbac_0104 regulon
Organism: Desulfomicrobium baculatum DSM 4028
Source: RegPrecise 3
Regulator type: Transcription factor
Size: 4 genes in 2 operons
Method: comparative genomics reconstruction; positions are relative to the first gene's start codon
Biological process: Metabolite transport
Regulator family: TetR
Regulator locus tag: Dbac_0104
Regulog: Dbac_0104 - Desulfovibrionales

Regulated operons:
- acrA-Dbac_0102-Dbac_0101. Site: AAGTGAACACTTGTTCACAT at -54 (score 6.1). Genes: acrA (Dbac_0103): efflux transporter, RND family, MFP subunit; Dbac_0102: RND efflux system, inner membrane transporter CmeB; Dbac_0101: RND efflux system, outer membrane lipoprotein, NodT family.
- Dbac_0104. Site: AAGTGAACGATCGTTAACTA at -28 (score 5.9). Genes: Dbac_0104: transcriptional regulator, TetR family.
